MNXR122161: phaseic acid dehydrogenase

Reaction: phaseic acid (MNXM1371949) + a reduced two electron carrier (MNXM36) = dihydroxyphaseic acid (MNXM167647) + Acceptor (MNXM8975)
Not balanced or not checked.
Compounds:
- phaseic acid (MNXM1371949; metacycM:CPD-7725), C15H19O5, charge -1, SMILES CC(=C/C(=O)[O-])/C=C/[C@]1(O)[C@]2(C)CO[C@]1(C)CC(=O)C2
- a reduced two electron carrier (MNXM36; metacycM:Donor-H2), H4*, charge 0, SMILES [H][*]([H])([H])[H]
- dihydroxyphaseic acid (MNXM167647; metacycM:CPD-7726), C15H21O5, charge -1, SMILES CC(=C/C(=O)[O-])/C=C/[C@]1(O)[C@]2(C)CO[C@]1(C)C[C@@H](O)C2
- Acceptor (MNXM8975; keggC:C00028)
EC numbers: 1.1.1; 1.1.1.-

The same reaction in each source database:
- MetaCyc RXN-8154 (phaseic acid dehydrogenase): dihydroxyphaseic acid + an oxidized electron carrier <= phaseic acid + a reduced two electron carrier
- ModelSEED rxn24654 (phaseic acid dehydrogenase; RXN-8154.c): Acceptor + (-)-dihydroxyphaseic acid = Phaseic acid + Donor-H2
